Digital Gene Expression Tag Profiling Analysis of the Gene Expression Patterns Regulating the Early Stage of Mouse Spermatogenesis
Digital Gene Expression Tag Profiling Analysis of the Gene Expression Patterns Regulating the Early Stage of Mouse Spermatogenesis. Xiujun Zhang, et al. PLoS One. 2013;8(3):e58680. PMC3598852, F3

Genes up-regulated and down-regulated during the development process from GC-1spg to GC-2spd (ts) are marked in red and green, respectively.

Possible Homo sapiens genes, matched automatically to the figure's text: RHOA, VASP, ILK, PTEN, JUN, CRK, SHE, BAD
Possible Mus musculus genes, matched automatically to the figure's text: tp, Rhoa, fa, Vasp, Ilk, Pten, Jun, Crk, She, Bad
